Deleted entry
EC 2.7.2.5
Class: Transferases > Transferring phosphorus-containing groups > Phosphotransferases with a carboxy group as acceptor

## Comment
  Deleted entry: carbamoyl-phosphate synthase (ammonia). Now EC 6.3.4.16, carbamoyl-phosphate synthase (ammonia)

## History
  EC 2.7.2.5 created 1965, deleted 1978
